Alcohol dehydrogenase [NADP(+)] (gene AKR1A1, UniProt P14550, HMDBP00507, locus 1p33-p32); also called Aldehyde reductase, Aldo-keto reductase family 1 member A1

Organism: Homo sapiens
Type: enzyme
EC: 1.1.1.2, 1.1.1.372, 1.1.1.54, 1.1.1.19, 1.1.1.20, 1.6.-.-
General function: Involved in oxidoreductase activity
Specific function: Catalyzes the NADPH-dependent reduction of a variety of aromatic and aliphatic aldehydes to their corresponding alcohols. Catalyzes the reduction of mevaldate to mevalonic acid and of glyceraldehyde to glycerol. Has broad substrate specificity. In vitro substrates include succinic semialdehyde, 4-nitrobenzaldehyde, 1,2-naphthoquinone, methylglyoxal, and D-glucuronic acid. Plays a role in the activation of procarcinogens, such as polycyclic aromatic hydrocarbon trans-dihydrodiols, and in the metabolism of various xenobiotics and drugs, including the anthracyclines doxorubicin (DOX) and daunorubicin (DAUN).
Domains: Aldo_ket_red (PF00248)

Reactions
An alcohol + NADP = an aldehyde + NADPH (experimental data)
reaction R00746 (experimental data)
reaction R01041 (experimental data)
reaction R05231 (experimental data)

Pathways
Doxorubicin Metabolism Pathway (SMP00650); Glycerolipid metabolism (map00561); Glycolysis / Gluconeogenesis (map00010)

Associated metabolites
Glyceraldehyde; NADP; NADPH; Ethanol (PMID 16792560); Glycerol; NAD; Acetaldehyde; Zinc; NADH; Propyl alcohol; 1-Butanol; Isobutanol; 1-Pentanol; 1-Hexanol; Isopropyl alcohol; Hydrogen Ion; 6-Hydroxyhexanoic acid; Adipate semialdehyde; 3-Deoxyglucosone

Gene Ontology
Biological process: cellular aldehyde metabolic process; aldehyde catabolic process; D-glucuronate catabolic process; glucose metabolic process; L-ascorbic acid biosynthetic process
Cellular component: apical plasma membrane; cytosol
Function: oxidoreductase activity; catalytic activity
Molecular function: L-glucuronate reductase activity; alditol:NADP+ 1-oxidoreductase activity; electron carrier activity
Process: oxidation reduction; metabolic process

References
PMID 14702039, PMID 15489334, PMID 16710414, PMID 19413330, PMID 2498333, PMID 10393438, PMID 10486210, PMID 3615425, PMID 7669785, PMID 10510318, PMID 11306097, PMID 18276838, PMID 15299353